Pathway: alpha-ribazole biosynthesis
Organism: Xanthomonas oryzae pv. oryzae (strain PXO99A)

Class: Nucleoside biosynthesis

Sub-pathway: alpha-ribazole from 5,6-dimethylbenzimidazole
Step 1 of 2: Nicotinate-nucleotide--dimethylbenzimidazole phosphoribosyltransferase, gene cobT (PXO_01924), UniProt B2SJ67, EC 2.4.2.21
  5,6-dimethylbenzimidazole + nicotinate beta-D-ribonucleotide = alpha-ribazole 5'-phosphate + nicotinate + H(+) [RHEA:11196]
  Evidence for the pathway: by sequence model
